terephthalic acid
Mus musculus, Comparative Toxicogenomics Database, MeSH C011363

Terephthalic acid results in increased expression of mRNA:
- Il33, Il6 (PMID 39656800)

Effects on cell and tissue processes:
- terephthalic acid results in increased positive regulation of cytokine production involved in inflammatory response, in Lung, Neutrophils (PMID 39656800)
- terephthalic acid results in increased positive regulation of neutrophil extravasation, in Lung, Neutrophils (PMID 39656800)
- terephthalic acid results in decreased respiratory system process, in Lung (PMID 39656800)
